5,6,7,8-tetrahydromethanopterin biosynthesis in Methanothermobacter thermautotrophicus (strain ATCC 29096 / DSM 1053 / JCM 10044 / NBRC 100330 / Delta H) (Methanobacterium thermoautotrophicum)

Class: Cofactor biosynthesis

Member: Beta-ribofuranosylphenol 5'-phosphate synthase, gene MTH_830, UniProt O26918, EC 2.4.2.54
  5-phospho-alpha-D-ribose 1-diphosphate + 4-hydroxybenzoate + H(+) => 4-(beta-D-ribofuranosyl)phenol 5'-phosphate + CO2 + diphosphate [RHEA:48556]
  4-aminobenzoate + 5-phospho-alpha-D-ribose 1-diphosphate + H(+) => 4-(beta-D-ribofuranosyl)aminobenzene 5'-phosphate + CO2 + diphosphate [RHEA:35815] PMID:31663056
  Cofactors: Mg(2+)
  Function: Catalyzes the condensation of 4-hydroxybenzoate (HB) with 5-phospho-alpha-D-ribose 1-diphosphate (PRPP) to produce beta-ribofuranosylphenol 5'-phosphate (beta-RFH-P) (By similarity). Also catalyzes the condensation of 4-aminobenzoate (pABA) with PRPP to produce beta-ribofuranosylaminobenzene 5'-phosphate (beta-RFA-P) (PubMed:31663056). Only 4-hydroxybenzoate is known to be biosynthesized by methanogenic archaea, but 4-aminobenzoate can be used as substrate by growing methanogens when it is present in the growth medium (By similarity).
  Evidence for the pathway: by similarity
Member: GTP cyclohydrolase MptA, gene mptA (MTH_1196), UniProt O27264, EC 3.5.4.39
  GTP + H2O = 7,8-dihydroneopterin 2',3'-cyclic phosphate + formate + diphosphate + H(+) [RHEA:25860]
  Cofactors: Fe(2+)
  Evidence for the pathway: by sequence model
Member: 6-hydroxymethyl-7,8-dihydropterin pyrophosphokinase, gene mptE (MTH_1600), UniProt O27637, EC 2.7.6.3
  6-hydroxymethyl-7,8-dihydropterin + ATP = (7,8-dihydropterin-6-yl)methyl diphosphate + AMP + H(+) [RHEA:11412]
  Cofactors: Mg(2+)
  Evidence for the pathway: by sequence model
